Equation: 2-(3-methylsulfanyl)propylmalate = 2-(2-methylsulfanyl)propylmaleate + H2O
Left side:
- 2-(3-methylsulfanyl)propylmalate [2-(3-methylthiopropyl)malate(2−)]: CHEBI:58817; formula C8H12O5S, charge -2; SMILES CSCCCC(O)(CC(=O)[O-])C(=O)[O-]
Right side:
- 2-(2-methylsulfanyl)propylmaleate [2-(2-methylthio)propylmaleate(2−)]: CHEBI:133500; formula C8H10O4S, charge -2; SMILES CSCCC/C(=C/C(=O)[O-])C(=O)[O-]
- H2O [water]: CHEBI:15377; formula H2O, charge 0; SMILES O
Reaction SMILES (left to right): CSCCCC(O)(CC(=O)[O-])C(=O)[O-]>>CSCCC/C(=C/C(=O)[O-])C(=O)[O-].[H]O[H]
Status: approved, chemically balanced.
Specific form of: a 2-(omega-methylsulfanyl)alkylmalate = a 2-(omega-methylsulfanyl)alkylmaleate + H2O (RHEA:50632)

Enzymes curated in Swiss-Prot (3 proteins, 1 organisms):
- Arabidopsis thaliana (Mouse-ear cress): IIL1 (Q94AR8; experimental; PMID:19597944); SSU3 (Q9LYT7; experimental; PMID:19597944); SSU2 (Q9ZW84; experimental; PMID:19597944)

Literature: PMID:19597944

Enzyme classification: EC 4.2.1.170, 2-(omega-methylthio)alkylmalate dehydratase
Gene Ontology function: GO:0120528 2-(omega-methylthio)alkylmalate dehydratase activity
Cross-references: MetaCyc RXN-18184
Comment: RHEA:50652 part of RHEA:50644
Rhea entry RHEA:50652.
